A biochemical reaction

Equation
Fatty acid + Oxygen + [Reduced NADPH---hemoprotein reductase] <=> omega-Hydroxy fatty acid + [Oxidized NADPH---hemoprotein reductase] + H2O

Compounds
  H2O (C00001, H2O)
  Oxygen (C00007, O2)
  Fatty acid (C00162, CHO2R)
  [Reduced NADPH---hemoprotein reductase] (C03024)
  [Oxidized NADPH---hemoprotein reductase] (C03161)
  omega-Hydroxy fatty acid (C03547, H2CO3(CH2)n)

Pathways
  Fatty acid degradation (map00071)

The reaction described above: fatty acid,[reduced NADPH---hemoprotein reductase]:oxygen oxidoreductase (omega-hydroxylating)
KEGG reaction R01348

Enzymes
  ultra-long-chain fatty acid omega-hydroxylase (EC 1.14.14.177)
  long-chain fatty acid omega-monooxygenase (EC 1.14.14.80)

Orthologs
  long-chain fatty acid omega-monooxygenase (CYP2U1, K07422): human CYP2U1
  long-chain fatty acid omega-monooxygenase (CYP4A, K07425): human CYP4A11, CYP4A22
  long-chain fatty acid omega-monooxygenase (CYP86A1, K15401): Arabidopsis CYP86A1
  long-chain fatty acid omega-monooxygenase (CYP704B1, K20495): Arabidopsis CYP704B1
  long-chain fatty acid omega-monooxygenase (CYP52M1, K22887)
